Uridine44-in-tRNA-Ser (cpd28317) in ModelSEED biochemistry

formula C9H10N2O12P2R2, charge -2; SMILES *OP(=O)([O-])OC[C@H]1O[C@@H](n2ccc(=O)[nH]c2=O)[C@H](O)[C@@H]1OP(=O)([O-])O*

Synonyms: a uridine44 in tRNAser; uridine(44) in tRNA(Ser)

MetaCyc Uridine44-in-tRNA-Ser

Consumed in:
- S-Adenosyl-L-methionine + Uridine44-in-tRNA-Ser <=> S-Adenosyl-homocysteine + H+ + 2-O-Methyluridine44-tRNASer (rxn22828, EC 2.1.1.211)
- S-Adenosyl-L-methionine + Uridine44-in-tRNA-Ser <=> S-Adenosyl-homocysteine + H+ + 2'-O-methyluridine(44) in tRNA(Ser) (rxn51654)